SynGO synapse annotation of HRAS
Organism: Homo sapiens
Type: Gene Ontology causal activity model
Rationale: Authors use rat hippocampal slices to investigate the molecular signaling underlying postsynaptic plasticity. They performed electrophysiological recordings in the CA1 hippocampal region and found that overexpression of a constitutively active form of Ras, as well as CaMKII, leaded to a potentiation of the AMPAR-mediated transmission. In both cases, application of the MEK blocker PD98059, prevented the effect. By using electrophysiologically tagged receptors, authors showed that such potentiation is due to the delivery of AMPA receptors to synapses, which was prevented by the MEK inhibitor. Finally, authors showed that activation of Ras is required for LTP induction, a process that was also prevented by the use of the MEK inhibitor. Altogether the data suggests the involvement of MEK in AMPAR delivery required for LTP induction. 17/11/2017 Pim - I have trouble to understand the precise site of action that the authors claim for MEK. They measure the amount of AMPARs in the PSD after LTP induction which would justify the term 'regulation of neurotransmitter receptor localization to postsynaptic specialization membrane (GO:0098696)'. However, this term is implemented for proteins that are shown to regulate the anchoring of NTRs. The increased number of AMPARs described in this paper may very well be the increased insertion of the receptors into the plasma membrane (more NTRs) and unchanged anchoring properties of the PSD. I propose to annotate to the more high-level term. - Final judgement: the term 'regulation of neurotransmitter receptor localization to postsynaptic specialization membrane (GO:0098696)' is no longer reserved for representing modified clustering properties of the PSD (https://github.com/geneontology/synapse/issues/95). This term was selected for these data.. Experimental description: There is not specific information in the M&M section or text, but in the M&M - Electrophysiology section it is written "Constructs were expressed in CA1 neurons in rat hippocampal slices". 6/12/2017 Pim - Species of over-expressed H-ras (dn and ca) is not stated in the paper. Personal communication with the authors (Malinow, Roberto [[e-mail address]]) learned that these were human cDNA's: "Hi Pim, I just got a note from Linda indicating that these were human constructs; but they are highly conserved with rodents. R"
Gene products: HRAS

Annotated activities:
1. activity of HRAS [over expression analysis, patch-clamp recording: PMID 12202034]
   part of: regulation of neurotransmitter receptor localization to postsynaptic specialization membrane (occurs in glutamatergic synapse (part of hippocampal formation)) [PMID 12202034]